Pathway: 7-cyano-7-deazaguanine biosynthesis
Organism: Sulfurovum sp. (strain NBC37-1)

Class: Purine metabolism

Member: 7-cyano-7-deazaguanine synthase, gene queC (SUN_1264), UniProt A6Q9Q9, EC 6.3.4.20
  7-carboxy-7-carbaguanine + NH4(+) + 2 ATP => 7-cyano-7-carbaguanine + 2 AMP + 2 diphosphate + 2 H(+) [RHEA:27982]
  7-carboxy-7-carbaguanine + ATP + H(+) => 7-carboxyadenylyl-7-carbaguanine + diphosphate [RHEA:85175]
  7-carboxyadenylyl-7-carbaguanine + NH4(+) => 7-amido-7-carbaguanine + AMP + 2 H(+) [RHEA:85179]
  7-amido-7-carbaguanine + ATP => 7-iminomethyladenylyl-7-carbaguanine + diphosphate [RHEA:85183]
  7-iminomethyladenylyl-7-carbaguanine => 7-cyano-7-carbaguanine + AMP + H(+) [RHEA:85187]
  Cofactors: Zn(2+)
  Function: Catalyzes the ATP-dependent conversion of 7-carboxy-7-deazaguanine (CDG) to 7-cyano-7-deazaguanine (preQ(0)).
  Evidence for the pathway: by sequence model
